Drosophila as a model for homeostatic, antibacterial, and antiviral mechanisms in the gut
Drosophila as a model for homeostatic, antibacterial, and antiviral mechanisms in the gut. Xi Liu, et al. PLoS Pathog. 2017 May;13(5):e1006277. PMC5417715, F2

(A) In both flies and mammals, the gut epithelium produces immune effectors, including reactive oxygen species (ROS) and antimicrobial peptides (AMPs). Epithelial cells and immune cells secrete cytokines that stimulate tissue regeneration. The Hippo pathway is a conserved regulator of intestinal stem cell (ISC) activity. In Drosophila, activation of the JAK-STAT pathway by the cytokine Unpaired 3 (Upd3) triggers the release of epidermal growth factors (EGFs) by the stem cell niche, which then induces stem cell proliferation. JAK-STAT activation also directly stimulates ISC proliferation and differentiation. The Wingless (Wnt/Wg) pathway is a major regulator of ISC proliferation in mammals and also promotes tissue regeneration through cMyc in the infected Drosophila midgut. The dashed arrows indicate presumed activities but as yet are undefined. (B) Gut microbes and viruses coordinately stimulate a PDGF-VEGF Receptor and Extracellular Signal-Regulated Kinase dependent (pvf2/PVR/ERK) antiviral response through the Immune Deficiency (Imd) pathway and Cyclin-dependent-kinase 9 (Cdk9) induction, respectively, in the midgut of Drosophila. The ERK-stimulated antiviral activities/effectors have not been determined. In addition, exogenous insulin initiates ERK mediated antiviral activity.

Possible Homo sapiens genes, matched automatically to the figure's text: MEA1, PVR, WG, CDK9, EGFR, STAT3
